MNXR115296: Aspergillus nuclease S1

Reaction: a 5'-phosphomononucleotide + a 5'-phosphooligonucleotide = a generic polynucleotide substrate + H2O
Not balanced or not checked.
Compounds:
- a 5'-phosphomononucleotide (MNXM737921; metacycM:5-Phosphomononucleotides), C5H8O9P2*2, charge -2, SMILES [*][C@@H]1[C@H](OP(=O)([O-])O)[C@@H](COP(=O)([O-])O)O[C@H]1[*]
- a 5'-phosphooligonucleotide (MNXM741576; metacycM:5-phosphooligonucleotides), C15H21O19P4*4, charge -5, SMILES [*]OP(=O)([O-])O[C@H]1C[C@H]([*])O[C@@H]1COP(=O)([O-])O[C@H]1C[C@H]([*])O[C@@H]1COP(=O)([O-])O[C@H]1C[C@H]([*])O[C@@H]1COP(=O)([O-])[O-]
- a generic polynucleotide substrate (MNXM95609; metacycM:Polynucleotide-Holder)
- H2O (WATER; mnx:WATER), H2O, charge 0, SMILES [H]O[H]
EC numbers: 3.1.30.1 (Aspergillus nuclease S1); 3.1.30.2 (Serratia marcescens nuclease)

The same reaction in each source database:
- MetaCyc 3.1.30.1-RXN: a generic polynucleotide substrate + H2O => a 5'-phosphomononucleotide + a 5'-phosphooligonucleotide
- MetaCyc 3.1.30.2-RXN: a generic polynucleotide substrate + H2O => a 5'-phosphomononucleotide + a 5'-phosphooligonucleotide
